# ULCERATIVE_COLITIS_IBD (part 2 of 3)
Organism: Homo sapiens
SIGNOR pathway: SIGNOR-ULCERATIVE_COLITIS_IBD

Causal relations, from stimulus to outcome:
- IRAK1 up-regulates the activity of TRAF6 by binding.
  Evidence (PMID 8837778; Homo sapiens, HEK-293 cell): Il-1 treatment of 293 cells induces the association of traf6 with irak.
  Evidence (PMID 12242293; Homo sapiens): We now find that the phosphorylated IRAK in turn recruits TRAF6 to the receptor complex (complex I), which differs from the previous concept that IRAK interacts with TRAF6 after it leaves the receptor. IRAK then brings TRAF6 to TAK1
- IRAK1 up-regulates PELI3 by phosphorylation.
  Evidence (PMID 17997719; Homo sapiens): Pellino3 physically interacts with il-1r-associated kinase-1, tnf receptor-associated factor-6, tgf-beta-activated kinase-1, and nf-kappab-inducing kinase in an il-1-dependent manner in the present study, we demonstrate that irak1 and irak4 phosphorylate pellino isoforms in vitro and that phosphorylation greatly enhances pellino's e3 ubiquitin ligase activity.
  Evidence (PMID 12874243; Homo sapiens): Pellino3 physically interacts with il-1r-associated kinase-1, tnf receptor-associated factor-6, tgf-beta-activated kinase-1, and nf-kappab-inducing kinase in an il-1-dependent manner in the present study, we demonstrate that irak1 and irak4 phosphorylate pellino isoforms in vitro and that phosphorylation greatly enhances pellino's e3 ubiquitin ligase activity.
- TIRAP (Toll/interleukin-1 receptor domain-containing adapter protein) up-regulates the activity of TRAF6 by binding.
  Evidence (PMID 19592497; Homo sapiens, BTO:0006328): Mal interaction with TRAF6 is required for NF-κB transactivation
- TIRAP up-regulates the activity of MYD88 by binding.
  Evidence (PMID 11544529; Homo sapiens): Here we describe a protein, Mal (MyD88-adapter-like), which joins MyD88 as a cytoplasmic TlR-domain-containing protein in the human genome. Mal activates NF-_B, Jun amino-terminal kinase and extracellular signal-regulated kinase-1 and -2.
  Evidence (PMID 25948473; Homo sapiens): Stimulation of Toll-like receptor (TLR) 4 leads to the activation of both MyD88-dependent and MyD88-independent pathways through the recruitment of adaptors TIRAP/MyD88 and TRIF/TRAM, respectively.
- ADAM17 (Disintegrin and metalloproteinase domain-containing protein 17) up-regulates EGFR (indirect).
  Evidence (PMID 20626350; Homo sapiens): Such phosphorylation is required for tace mediated ectodomain shedding of tgfalfa family ligands, which results in the activation of egfr and cell proliferation.
- ADAM17 up-regulates the quantity of TNF by cleavage.
  Evidence (PMID 9034190; Homo sapiens, T-lymphocyte): We have now purified and cloned a metalloproteinase that specifically cleaves precursor TNF-alpha. [...]This enzyme (called the tnf-alpha-converting enzyme, or tace) is a new member of the family of mammalian adamalysins (or adams), for which no physiological catalytic function has previously been identified.
- XIAP (E3 ubiquitin-protein ligase XIAP) up-regulates the activity of RIPK2 by ubiquitination at Lys61 (PLLDSERkDVLREAE).
  Evidence (PMID 31350258; Homo sapiens, HeLa cell): XIAP is the essential E3 for RIPK2 ubiquitination and interacts with RIPK2 through its baculoviral IAP-repeat (BIR).
- MAPK14 (Mitogen-activated protein kinase 14) down-regulates EGFR by phosphorylation.
  Evidence (PMID 16932740; Homo sapiens; In this case, the phosphorylation of EGFR by p38 or a downstream kinase like MAPKAP-2, triggers receptor internalization.): In conclusion, the use of pharmacological agents suggests that p38 mapk is the enzyme involved in egfr phosphorylation, as well as internalization, following exposure of cells to various stress-inducing conditions.
- MAPK14 up-regulates STAT3 by phosphorylation at Ser727 (NTIDLPMsPRTLDSL).
  Evidence (PMID 18691976; Homo sapiens): Kinase-selective enrichment enables quantitative phosphoproteomics of the kinome across the cell cycle.
  Evidence (PMID 17502367; Homo sapiens): All stats are phosphorylated on at least one serine residue in their tad specifically, ser727 in stats 1 and 3 and ser721 in stat4. Stat serine kinases have been identified through the use of inhibitors, dominant-negative alleles, and in vitro kinase assays. They include mapk (p38mapk: stats 1, 3, 4;erk: stat3, 5;jnk: stat3), pkc_ (stat1, stat3), mtor (stat3), nlk (stat3 (42)), and camkii and ikk_ (stat1 (39, 40, 43)).STAT Serine phosphorylation regulates transcriptional activity (see below).
- MAPK14 up-regulates the activity of ADAM17 by phosphorylation at Thr735 (KPFPAPQtPGRLQPA).
  Evidence (PMID 20188673; Cricetulus griseus, CHO cell): We show that p38 MAP kinase, which is activated in response to inflammatory or stress signals, directly activates TACE, a membrane-associated metalloprotease that is also known as ADAM17 and effects shedding in response to growth factors and Erk MAP kinase activation. p38alpha MAP kinase interacts with the cytoplasmic domain of TACE and phosphorylates it on Thr(735), which is required for TACE-mediated ectodomain shedding
- MAPK14 up-regulates the activity of RPS6KA5 by phosphorylation at Thr581 (PDNQPLKtPCFTLHY), Ser360 (TEMDPTYsPAALPQS), Ser376 (EKLFQGYsFVAPSIL).
  Evidence (PMID 9687510; Homo sapiens, HeLa cell): Mitogen- and stress-activated protein kinase-1 (msk1) is directly activated by mapk and sapk2/p38,.
  Evidence (PMID 15568999; Homo sapiens): Msk1 (mitogen- and stress-activated protein kinase) is a kinase activated in cells downstream of both the erk1/2 (extracellular-signal-regulated kinase) and p38 mapk (mitogen-activated protein kinase) cascades. In the present study, we show that, in addition to being phosphorylated on thr-581 and ser-360 by erk1/2 or p38, msk1 can autophosphorylate on at least six sites
  Evidence (PMID 15568999): In the present study, we show that, in addition to being phosphorylated on Thr-581 and Ser-360 by ERK1/2 or p38, MSK1 can autophosphorylate on at least six sites: Ser-212, Ser-376, Ser-381, Ser-750, Ser-752 and Ser-758. Of these sites, the N-terminal T-loop residue Ser-212 and the 'hydrophobic motif' Ser-376 are phosphorylated by the C-terminal kinase domain of MSK1, and their phosphorylation is essential for the catalytic activity of the N-terminal kinase domain of MSK1
- MAPK14 down-regulates the activity of TAB1 by phosphorylation at Ser423 (QMVNGAHsASTLDEA), Ser438 (TPTLTNQsPTLTLQS), Thr431 (ASTLDEAtPTLTNQS).
  Evidence (PMID 19393267; Homo sapiens): Egfr-mediated phosphorylation of tab1 was completely inhibited by a chemical inhibitor and sirna of p38alpha. The phosphorylation of tab1 was occurred at ser-423 and thr-431, the residues underlying the p38-mediated feedback inhibition of tak1.
  Evidence (PMID 14592977; Homo sapiens, macrophage): Tab1, a subunit of the kinase tak1, was phosphorylated by sapk2a/p38alpha at ser423, thr431 and ser438 in vitro. the results presented here also show that sapk2a/p38? Suppresses the activity of tak1 in cells, because the activation of tak1 by proinflammatory cytokines and lps is enhanced if cells are first pre?incubated With sb 203580 or in cells that do not express sapk2a/p38?.
- TICAM2 (TIR domain-containing adapter molecule 2) up-regulates the activity of TICAM1 by binding.
  Evidence (PMID 14519765; Homo sapiens, macrophage): Tram binds trif directly and recruits it to tlr4
- TICAM1 (TIR domain-containing adapter molecule 1) up-regulates the activity of TBK1 by binding.
  Evidence (PMID 14530355; Homo sapiens, HEK-293 cell): Toll/il-1 receptor domain-containing adaptor inducing ifn-beta (trif) associates with tnf receptor-associated factor 6 and tank-binding kinase 1, and activates two distinct transcription factors, nf-kappa b and ifn-regulatory factor-3, in the toll-like receptor signaling
- MYD88 (Myeloid differentiation primary response protein MyD88) up-regulates the activity of IRAK1 by binding.
  Evidence (PMID 39619146; Homo sapiens, intestinal epithelial cell): MyD88 recruits and activates IL-1 receptor-associated kinase-1 (IRAK-1), which subsequently leads to the activation of TNF receptor-associated factor 6 (TRAF6).
  Evidence (PMID 10217414; Mus musculus, EL-4 cell): Interleukin-1 (il-1) stimulates the association of the il-1 receptor-associated protein kinase (irak) with the heterodimer of il-iri and il-iracp via the adapter protein myd88. Myd88 binds to both irak (il-1 receptor-associated kinase) and the heterocomplex (the signaling complex) of the two receptor chains and thereby mediates the association of irak with the receptor.
- MYD88 up-regulates the activity of TRAF6 by binding.
  Evidence (PMID 28404732; Homo sapiens): In innate immunity, nearly all Toll-like receptors (TLRs), as well as the receptors of the interleukin 1 (IL-1) family of cytokines, initiate signaling by recruiting the adaptor protein MyD88. This is followed by the interaction of IL-1-receptor (IL-R)-associated kinase 4 (IRAK4) with MyD88 and then the interaction of other IRAK family members with IRAK4, to form an oligomeric complex, termed the Myddosome (8, 9). IRAK1 and IRAK2 can then interact with TRAF6 (10, 11) and induce TRAF6 dimerization (12), which triggers the activation of its E3 ligase activity
- TRAF6 (TNF receptor-associated factor 6) up-regulates the activity of IRAK1 by ubiquitination at Lys134 (AEAWSPRkLPSSAST), Lys180 (SPAPSSTkPGPESSV).
  Evidence (PMID 18347055; Homo sapiens, HEK-293 cell): K63-linked polyubiquitination of proximal signaling proteins is a common mechanism used by diverse innate immune receptors for recruiting IKK and activating NF-_B
- TRAF6 down-regulates the activity of STAT3 by ubiquitination.
  Evidence (PMID 23185365; Homo sapiens): TRAF6 Interacts with STAT3 and Mediates the Ubiquitination of STAT3. TRAF6 Represses the Transcriptional Activity of STAT3.
- TRAF6 up-regulates the activity of TRAF6 by ubiquitination.
  Evidence (PMID 18758450; Homo sapiens): Here we report that the ubiquitin ligase (e3) traf6 interacts with a consensus motif present in tbetari. The tbetari-traf6 interaction is required for tgf-beta-induced autoubiquitylation of traf6 and subsequent activation of the tak1-p38/jnk pathway, which leads to apoptosis.
  Evidence (PMID 17135271; Homo sapiens, HEK-293 cell): These data establish a signaling cascade in which regulated site-specific Lys-63-linked TRAF6 auto-ubiquitination is the critical upstream mediator of IKK.
- TRAF6 up-regulates TICAM1 by polyubiquitination.
  Evidence (PMID 20047764; Homo sapiens): Here, we show that the TRAF family proteins directly bind TICAM-1 and demonstrate that TRAF2 and TRAF6 bind different sites of the N-terminal TICAM-1 and accelerate its polyubiquitination. we speculate that polyubiquitination of TICAM-1 by TRAF2 and TRAF6 is required for TICAM-1 to induce IRF-3 and NF-κB activation. This is supported by the observation that polyubiquitination of TICAM-1 was required for TRAF3-binding to TICAM-1
- TRAF6 up-regulates the activity of MAP3K7 by ubiquitination at Lys34 (NFEEIDYkEIEVEEV).
  Evidence (PMID 18758450; Homo sapiens): Intriguingly, TGF-beta-induced TRAF6-mediated Lys 63-linked polyubiquitylation of TAK1 Lys 34 correlates with TAK1 activation. Our data show that TGF-beta specifically activates TAK1 through interaction of TbetaRI with TRAF6, whereas activation of Smad2 is not dependent on TRAF6.
- TRAF6 up-regulates the activity of TAB2 by binding.
  Evidence (PMID 25290089; Homo sapiens): The irak1/traf6 complex can also activate jnk and p38 signalling through assembly of a catalytically active tab2-tab3-tak1 complex.
- TRAF6 up-regulates the activity of TAB1 by binding.
  Evidence (PMID 25290089; Homo sapiens): The irak1/traf6 complex can also activate jnk and p38 signalling through assembly of a catalytically active tab2-tab3-tak1 complex.
- TRAF6 destabilizes IL1R1 by ubiquitination.
  Evidence (PMID 19232518; Homo sapiens): We found that of all TRAFs and E3 ligases examined, TRAF6 preferentially ubiquitinated IL-1R1.
- IKBKG up-regulates NfKb-p65/p50 (complex) by phosphorylation; acting in IKK-complex.
  Evidence (PMID 15489227; Homo sapiens): Chromatographic fractionation of cell extracts allowed the identification of two distinct enzymatic activities phosphorylating ser-536. Peak 1 represents an unknown kinase, whereas peak 2 contained ikkalpha, ikkbeta, ikkepsilon, and tbk1. collectively, our results provide evidence for at least five kinases that converge on ser-536 of p65 and a novel function for this phosphorylation site in the recruitment of components of the basal transcriptional machinery to the interleukin-8 promoter.
- IKBKG up-regulates the activity of IKBKB by binding; acting in IKK-complex; target in IKK-complex.
  Evidence (PMID 12192055; Homo sapiens): The n-terminal domain of ikkgamma is required both for the binding of ikkalfa and ikkbeta and their assembly into a high-molecular-weight complex essential for activation
  Evidence (PMID 20300203; Homo sapiens): The n-terminal domain of ikkgamma is required both for the binding of ikkalfa and ikkbeta and their assembly into a high-molecular-weight complex essential for activation
- IKBKG down-regulates the activity of NFKBIA by phosphorylation at Ser32 (LLDDRHDsGLDSMKD).
  Evidence (PMID 18412279; Homo sapiens, PBMC cell line): IκB components are phosphorylated on two amino-terminal serine residues by the IκB kinase (IKK) complex, composed of two catalytic proteins, IKKα and IKKβ, and the regulatory subunit IKKγ (NEMO, IKBKG). This modification targets IκB for degradation by the proteasome, allowing the release and nuclear translocation of NF-κB.
- NfKb-p65/p50 (complex: NFKB1, RELA) up-regulates the quantity of miR-155 (microRNA) by transcriptional regulation (indirect).
  Evidence (PMID 26055960; Homo sapiens): Our results suggest that activating mutation of FLT3 in AML can lead, to increased expression of miR-155, which then causes down-regulation of SPI1 and CEBPB and consequently causes block of myeloid differentiation.
- NfKb-p65/p50 (complex) increases the expression of IL6 by transcriptional regulation (indirect).
  Evidence (PMID 20219869; Homo sapiens, skeletal muscle): Once in the nucleus, NF-kB can induce the transcription of iNOS, TNF-alpha, and IL-1, which may then promote further NF-kB activation, as well as elevate the expression of other inflammatory mediators such as CCL2 and IL-6.
- NfKb-p65/p50 (complex) increases the expression of PTGS2 (indirect).
  Evidence (PMID 17705188; Homo sapiens): Inflammatory stimuli can activate IkappaB kinase (IKK) signalsome and subsequently the nuclear factor kappa B (NF-kappaB), which influences gene expression of cyclooxygenase-2 (Cox-2) along with other transcription factors.
- NfKb-p65/p50 (complex) increases the expression of CCL2 by transcriptional regulation (indirect).
  Evidence (PMID 20219869; Homo sapiens, skeletal muscle): Once in the nucleus, NF-kB can induce the transcription of iNOS, TNF-alpha, and IL-1, which may then promote further NF-kB activation, as well as elevate the expression of other inflammatory mediators such as CCL2 and IL-6.
- NfKb-p65/p50 (complex) increases the expression of BIRC3 by transcriptional regulation (indirect).
  Evidence (PMID 9916987; Homo sapiens): The iaps have been shown to be induced by nf-kappab or v-rel in multiple cell lines and conversely, hiap1 and hiap2 have been shown to activate nf-kappab possibly forming a positive feed-back loop.
- NfKb-p65/p50 (complex) increases the expression of NOS2 by transcriptional regulation (indirect).
  Evidence (PMID 20219869; Homo sapiens, skeletal muscle): Once in the nucleus, NF-kB can induce the transcription of iNOS, TNF-alpha, and IL-1, which may then promote further NF-kB activation, as well as elevate the expression of other inflammatory mediators such as CCL2 and IL-6.
- NfKb-p65/p50 (complex) increases the expression of IL1B by transcriptional regulation (indirect).
  Evidence (PMID 20219869; Homo sapiens, skeletal muscle): Once in the nucleus, NF-kB can induce the transcription of iNOS, TNF-alpha, and IL-1, which may then promote further NF-kB activation, as well as elevate the expression of other inflammatory mediators such as CCL2 and IL-6.
- NfKb-p65/p50 (complex) increases the expression of IL4 by transcriptional regulation (indirect).
  Evidence (PMID 15048722; Homo sapiens, T-lymphocyte): We demonstrate that NF-kappa B binds to the IL-4 promoter in vivo upon T cell activation. Inhibition of NF-kappa B nuclear translocation in living cells blocked binding of NF-kappa B to the IL-4 promoter. The data provide first evidence that NF-kappa B is directly involved in IL-4 transcription
- NfKb-p65/p50 (complex) increases the expression of miR-155 (microRNA) by transcriptional regulation (indirect).
  Evidence (PMID 18619954; Mus musculus): We found that directed expression of MRFs in the neural tube of chicken embryos induced ectopic expression of miR-1 and miR-206. Conversely, the lack of Myf5 but not of MyoD resulted in a loss of miR-1 and miR-206 expression.
- NfKb-p65/p50 (complex) up-regulates the quantity of IL1B by transcriptional regulation.
  Evidence (PMID 8021507; Homo sapiens, U-937 cell): In these studies, we show that NF-kappa B induces transcription from the human pro-IL-1 beta (IL-1 beta) gene.
- NfKb-p65/p50 (complex) up-regulates NOS2 by transcriptional regulation (indirect).
  Evidence (PMID 20219869; skeletal muscle): Once in the nucleus, NF-kB can induce the transcription of iNOS, TNF-alpha, and IL-1, which may then promote further NF-kB activation, as well as elevate the expression of other inflammatory mediators such as CCL2 and IL-6.
- NfKb-p65/p50 (complex) up-regulates IL6 by transcriptional regulation (indirect).
  Evidence (PMID 20086235; Homo sapiens, macrophage): Both NF-κBs bind to a conserved DNA motif (80) that is found in numerous IL-1–responsive genes, in particular the ones encoding IκBα (81), IL-6 (82), IL-8 (18, 83,84), monocyte chemoattractant protein 1 (MCP1) (28), and cyclooxygenase 2 (COX2)
- NfKb-p65/p50 (complex) increases the expression of TNF by transcriptional regulation (indirect).
  Evidence (PMID 20219869; Homo sapiens, skeletal muscle): Once in the nucleus, NF-kB can induce the transcription of iNOS, TNF-alpha, and IL-1, which may then promote further NF-kB activation, as well as elevate the expression of other inflammatory mediators such as CCL2 and IL-6.
- NfKb-p65/p50 (complex) up-regulates CCL2 by transcriptional regulation (indirect).
  Evidence (PMID 20086235; Homo sapiens, macrophage): Both NF-κBs bind to a conserved DNA motif (80) that is found in numerous IL-1–responsive genes, in particular the ones encoding IκBα (81), IL-6 (82), IL-8 (18, 83,84), monocyte chemoattractant protein 1 (MCP1) (28), and cyclooxygenase 2 (COX2)
- T_cell_activation (phenotype) up-regulates the quantity of IFNG (indirect).
  Evidence (PMID 32454942; Homo sapiens, helper T-lymphocyte): interferon gamma- (IFNγ-) and interleukin-17- (IL-17-) secreting CD4+ T cells are believed to be the pathogenic initiators of MS [22], and in MS patients, the increased production of either IFNγ or IL-17 is associated with pathology
  Evidence (PMID 10653850; Homo sapiens): IL-12 Synergizes With IL-18 or IL-1beta for IFN-gamma Production From Human T Cells. IL-12 and IL-18 acted in a synergistic manner for the development of T cells into IFN-γ-producing cells without their TCR. Here we show that IL-12 and IL-1beta synergistically induce T cells to proliferate and produce IFN-gamma without their TCR engagement. IL-12 stimulation induced an increase in the proportion of T cells positive for IL-18R engagement.
- MAP2K7 (Dual specificity mitogen-activated protein kinase kinase 7) up-regulates MAPK8 by phosphorylation at Tyr185 (TSFMMTPyVVTRYYR), Thr183 (AGTSFMMtPYVVTRY).
  Evidence (PMID 9312068; Homo sapiens): Jnk is activated by jnk-activating kinase 1 (jnkk1), a dual specificity protein kinase that phosphorylates jnk on threonine 183 and tyrosine 185 residues.
  Evidence (PMID 11062067; Homo sapiens): Jnk full activation requires the phosphorylation of a threonine and a tyrosine residue in a thr-pro-tyr motif, which can be catalysed by the protein kinases mitogen-activated protein kinase kinase (mkk)4 and mkk7. Mkk7 shows a striking preference for the threonine residue (thr-183).
- IKBKB acts, with unknown effect, on NfKb-p65/p50 (complex) by phosphorylation.
  Evidence (PMID 15489227; Homo sapiens): Chromatographic fractionation of cell extracts allowed the identification of two distinct enzymatic activities phosphorylating ser-536. Peak 1 represents an unknown kinase, whereas peak 2 contained ikkalpha, ikkbeta, ikkepsilon, and tbk1. collectively, our results provide evidence for at least five kinases that converge on ser-536 of p65 and a novel function for this phosphorylation site in the recruitment of components of the basal transcriptional machinery to the interleukin-8 promoter.
  Evidence (PMID 16046471; Homo sapiens): Rela is phosphorylated at ser536 by ikkbeta, ikkalfa, ikkepsilon, nf-kb activating kinase (nak, also known as tank-binding kinase-1 tbk1) and rsk1 (also known as p90 ribosomal protein s6 kinase (p90s6k) .we now present evidence that suggests that the upstream kinase ikkbeta plays an important role in tax-induced p53 inhibition through phosphorylation of p65/rela at ser-536. .Ikkbeta Plays an important role in tax-induced p53 inhibition through phosphorylation of p65/rela at ser-536. .
- IKBKB down-regulates the activity of IKBKG by phosphorylation at Ser85 (ELLHFQAsQREEKEF), Ser68 (LRDAIRQsNQILRER); acting in IKK-complex; target in IKK-complex.
  Evidence (PMID 17977820; Homo sapiens): In this study we analyze the ikkbeta-mediated phosphorylation of the ikk-binding domain of nemo. In vitro, ikkbeta phosphorylates three serine residues in the domain of nemo at positions 43, 68, and 85. However, mutational analysis revealed that only the phosphorylation of serine 68 in the center of the ikk-binding domain plays an essential role for the formation and the function of the ikk complex. Thus, ser(68) phosphorylation attenuates the amino-terminal dimerization of nemo as well as the ikkbeta-nemo interaction. I
- IKBKB acts, with unknown effect, on IKBKG by phosphorylation at Ser31 (QDVLGEEsPLGKPAM), Ser43 (PAMLHLPsEQGAPET), Ser376 (PPAPAYLsSPLALPS); acting in IKK-complex; target in IKK-complex.
  Evidence (PMID 12657630; Homo sapiens): IKKbeta phosphorylates human IKKgamma at Ser-31, Ser-43, and Ser-376. IKKβ mediates IKKγ phosphorylation under physiologic signaling conditions. IKKγ is chronically phosphorylated in cells expressing the HTLV1 Tax oncoprotein, which interfaces directly with the IκB kinase complex.both Tax and TNF induce phosphorylation of human IKKγ at Ser-31, Ser-43, and Ser-376.
  Evidence (PMID 12657630; Homo sapiens): IKKbeta phosphorylates human IKKgamma at Ser-31, Ser-43, and Ser-376 Thus far, we have no compelling evidence that inducible phosphorylation of these IKKgamma domains is important for their assigned functions.
  Evidence (PMID 17977820; Homo sapiens): In this study we analyze the ikkbeta-mediated phosphorylation of the ikk-binding domain of nemo. In vitro, ikkbeta phosphorylates three serine residues in the domain of nemo at positions 43, 68, and 85. However, mutational analysis revealed that only the phosphorylation of serine 68 in the center of the ikk-binding domain plays an essential role for the formation and the function of the ikk complex. Thus, ser(68) phosphorylation attenuates the amino-terminal dimerization of nemo as well as the ikkbeta-nemo interaction.
- IKBKB down-regulates NfKb-p65/p50 (complex) by phosphorylation.
  Evidence (PMID 11158290; Homo sapiens): Ikkbeta phosphorylates p105 resulting in its degradation, which releases tpl2 resulting in activation of the pro-proliferative map kinase- pathway.
  Evidence (PMID 10469655; Homo sapiens): Ikkbeta phosphorylates p105 resulting in its degradation, which releases tpl2 resulting in activation of the pro-proliferative map kinase- pathway.
- IKBKB down-regulates the activity of IKBKB by phosphorylation at Ser695 (MSQPSTAsNSLPEPA), Ser682 (SMNASRLsQPGQLMS), Ser705 (LPEPAKKsEELVAEA), Ser679 (SPDSMNAsRLSQPGQ), Ser697 (QPSTASNsLPEPAKK), Ser740 (SFTALDWsWLQTEEE), Ser692 (GQLMSQPsTASNSLP), Ser670 (SKVRGPVsGSPDSMN), Ser689 (SQPGQLMsQPSTASN), Ser672 (VRGPVSGsPDSMNAS), Ser675 (PVSGSPDsMNASRLS), Ser756 (HSCLEQAs), Ser750 (QTEEEEHsCLEQAS), Ser733 (TVREQDQsFTALDWS); acting in IKK-complex; target in IKK-complex.
  Evidence (PMID 10195894; Homo sapiens): Once activated, IKKbeta autophosphorylated at a carboxyl-terminal serine cluster. Such phosphorylation decreased IKK activity and may prevent prolonged activation of the inflammatory response.
  Evidence (PMID 10195894; Homo sapiens): Once activated, ikkbeta autophosphorylated at a carboxyl-terminal serine cluster. Such phosphorylation decreased ikk activity and may prevent prolonged activation of the inflammatory response
- IKBKB destabilizes NFKB1 by phosphorylation at Ser923 (DELRDSDsVCDSGVE), Ser932 (CDSGVETsFRKLSFT), Ser927 (DSDSVCDsGVETSFR); target in NfKb-p65/p50.
  Evidence (PMID 10469655; Homo sapiens, fibrosarcoma cell): Ikkbeta phosphorylates p105 resulting in its degradation, which releases tpl2 resulting in activation of the pro-proliferative map kinase- pathway.
- IKBKB down-regulates the activity of NFKB1 by phosphorylation at Ser927 (DSDSVCDsGVETSFR), Ser932 (CDSGVETsFRKLSFT), Ser923 (DELRDSDsVCDSGVE); target in NfKb-p65/p50.
  Evidence (PMID 11158290; Homo sapiens, HEK-293 cell): Ikkbeta phosphorylates p105 resulting in its degradation, which releases tpl2 resulting in activation of the pro-proliferative map kinase- pathway.
- IKBKB down-regulates the activity of NFKBIA by phosphorylation; acting in IKK-complex.
  Evidence (PMID 21232017; Mus musculus, MEF cell, macrophage): Tak1 become activated and then phosphorilates and activates ikk2 which in turn now phosphorylates ikba, marking it for k48-ubiquitination and proteasomal degradation
- IKBKB destabilizes NFKBIA by phosphorylation at Ser32 (LLDDRHDsGLDSMKD), Ser36 (RHDSGLDsMKDEEYE).
  Evidence (PMID 11815618): Nuclear factor-kappaB activation depends on phosphorylation and degradation of its inhibitor protein, IkapapB. The phosphorylation of I_Balpha on Ser32 and Ser36 is initiated by an IkapapB kinase (IKK) complex that includes a catalytic heterodimer composed of I_B kinase 1 (IKK-1) and IkapapB kinase 2 (IKK-2) as well as a regulatory adaptor subunit, NF-kappaB essential modulator.
- TLR2 (Toll-like receptor 2) up-regulates the activity of TICAM2 by binding.
  Evidence (PMID 22664090; Mus musculus): To initiate the innate immune response, Toll-like receptors (TLRs) associate with cytoplasmic adaptor proteins through TIR (Toll/interleukin-1 receptor) domain interactions. The four principal signaling adaptor proteins include MyD88, MAL, TRIF and TRAM, and the fifth protein SARM, involved in negative regulation of TLR pathways, is usually considered a part of the TIR domain-containing adaptor protein group
- TLR2 up-regulates the activity of TICAM1 by binding.
  Evidence (PMID 22664090; Mus musculus): To initiate the innate immune response, Toll-like receptors (TLRs) associate with cytoplasmic adaptor proteins through TIR (Toll/interleukin-1 receptor) domain interactions. The four principal signaling adaptor proteins include MyD88, MAL, TRIF and TRAM, and the fifth protein SARM, involved in negative regulation of TLR pathways, is usually considered a part of the TIR domain-containing adaptor protein group
- TLR2 down-regulates the activity of NfKb-p65/p50 (complex) (indirect).
  Evidence (PMID 19185596; Homo sapiens, peripheral blood mononuclear cell): S protein is a ligand for human TLR2. S protein utilizes toll-like receptor 2(TLR 2) to increase IL-8 production.Our results show that SARS S protein in a soluble form increased IL-8 production through hTLR2 ligand interaction. we have provided evidence that S protein induces IL-8 in PBMC in vitro and in THP-1 cells. The ability of S protein to increase IL-8 mRNA was mediated by activation of NF-κB possibly via TLR2 ligand and could be inhibited by the NF-κB inhibitor TPCK. The ability to detect elevated NF-κB transcription factor activity in the nucleus in response to S protein suggests that this most likely occurs by the mechanism of induction. Moreover increased secretion of IL-8 and IL-6 cytokines indicated that levels of proinflammatory mediators could be enhanced by S protein interaction with monocyte macrophages and could stimulate NK, neutrophil and monocyte migration to the site of infection.
- TLR2 up-regulates the activity of MYD88 by binding.
  Evidence (PMID 22664090; Mus musculus): To initiate the innate immune response, Toll-like receptors (TLRs) associate with cytoplasmic adaptor proteins through TIR (Toll/interleukin-1 receptor) domain interactions. The four principal signaling adaptor proteins include MyD88, MAL, TRIF and TRAM, and the fifth protein SARM, involved in negative regulation of TLR pathways, is usually considered a part of the TIR domain-containing adaptor protein group
- TLR2 up-regulates the activity of TIRAP by binding.
  Evidence (PMID 22664090; Mus musculus): To initiate the innate immune response, Toll-like receptors (TLRs) associate with cytoplasmic adaptor proteins through TIR (Toll/interleukin-1 receptor) domain interactions. The four principal signaling adaptor proteins include MyD88, MAL, TRIF and TRAM, and the fifth protein SARM, involved in negative regulation of TLR pathways, is usually considered a part of the TIR domain-containing adaptor protein group
- JAK2 (Tyrosine-protein kinase JAK2) up-regulates the activity of STAT3 by phosphorylation at Tyr705 (DPGSAAPyLKTKFIC).
  Evidence (PMID 9575217; Homo sapiens, Hep-G2 cell): Activation of wild type stat3: il-6 treatment causes stat3 recruitment to receptor tyrosine phosphopeptides (gp130) where it is phosphorylated on tyrosine 705 (y) by jak kinase
  Evidence (PMID 9575217; Homo sapiens, Hep-G2 cell): Inactive cytoplasmic STATs are recruited to the activated receptor by docking of the STAT SH2 domain to selected receptor tyrosine phosphopeptides, where they are in turn phosphorylated on a single tyrosine by Jak kinases. Has been identified tyrosine 705 of Stat3 as the likely site of phosphorylation by Jak kinases during signal transduction.
- JAK2 up-regulates the activity of EGFR by phosphorylation at Tyr1069 (EDSFLQRySSDPTGA).
  Evidence (PMID 9363897; Chlorocebus aethiops): Tyrosine at residue 1,068 of the EGFR is proposed to be one of the principal phosphorylation sites and Grb2-binding sites stimulated by growth hormone via Jak2. Our results indicate that the role of EGFR in signalling by growth hormone is to be phosphorylated by Jak2, thereby providing docking sites for Grb2 and activating MAP kinases and gene expression, independently of the intrinsic tyrosine kinase activity of EGFR.
- JAK2 up-regulates JAK2 by phosphorylation at Tyr868 (GSVEMCRyDPLQDNT), Tyr221 (IRAKIQDyHILTRKR), Tyr966 (QICKGMEyLGTKRYI).
  Evidence (PMID 20304997; Homo sapiens, HEK-293 cell): Tyrosines 868, 966, and 972 in the kinase domain of jak2 are autophosphorylated and required for maximal jak2 kinase activity
  Evidence (PMID 15143187; Homo sapiens, HEK-293 cell): Autophosphorylation of jak2 on tyrosines 221 and 570 regulates its activity with phosphorylation of tyrosine 221 increasing kinase activity
- JAK2 up-regulates the activity of JAK2 by phosphorylation at Tyr221 (IRAKIQDyHILTRKR), Tyr637 (KFGSLDTyLKKNKNC), Tyr1007 (VLPQDKEyYKVKEPG), Tyr201 (DQTPLAIyNSISYKT), Tyr813 (NSLFTPDyELLTEND), Tyr972 (EYLGTKRyIHRDLAT).
  Evidence (PMID 15143187; Homo sapiens, HEK-293 cell): JAK2 is autophosphorylated on tyrosines 221 and 1007. tyrosines 221 and 570 in JAK2 may serve as regulatory sites in JAK2, with phosphorylation of tyrosine 221 increasing kinase activity and phosphorylation of tyrosine 570 decreasing kinase activity
  Evidence (PMID 19364823; Homo sapiens, HEK-293 cell; 16705160:The effect of Ser523 on Jak2 function was independent of Tyr570-mediated inhibition.): Analysis of in vitro autophosphorylated jak2while cytokine receptor stimulation mediates the phosphorylation of both tyr317 and tyr637, these residues oppositely regulate jak2-dependent signaling: the mutation of tyr317 enhances jak2 function, suggesting a role for the phosphorylation of tyr317 in the inhibition of jak2. Conversely, mutation of tyr637 reduces jak2 signaling, suggesting a role for the phosphorylation of this residue in the activation of jak2.
  Evidence (PMID 9111318; in vitro): Multiple autophosphorylation sites on Jak2, including Y1007 and Y1008. Activation of Jak2 catalytic activity requires phosphorylation of Y1007 in the kinase activation loop.
  Evidence (PMID 17027227; Chlorocebus aethiops, COS-7 cell): Site of Jak2 tyrosine autophosphorylation; namely, tyrosine 201. Jak2 tyrosine residue 201 was the principal mediator of SHP-2 binding as conversion of this tyrosine residue to phenylalanine abolished this interaction
  Evidence (PMID 15121872; Homo sapiens, HEK-293 cell; 16705160:The effect of Ser523 on Jak2 function was independent of Tyr570-mediated inhibition.): Tyrosine 813 is a site of jak2 autophosphorylation critical for activation of jak2 by sh2-b betawe show that phosphorylation of tyrosine 813 is required for the sh2 domain-containing adapter protein sh2-b beta to bind jak2 and to enhance the activity of jak2 and stat5b.
  Evidence (PMID 20304997; Homo sapiens, HEK-293 cell): Tyrosines 868, 966, and 972 in the kinase domain of jak2 are autophosphorylated and required for maximal jak2 kinase activity
- JAK2 down-regulates the activity of JAK2 by phosphorylation at Tyr570 (VRREVGDyGQLHETE), Ser523 (GVSDVPTsPTLQRPT).
  Evidence (PMID 15143187; Homo sapiens, HEK-293 cell): JAK2 is autophosphorylated on tyrosines 221 and 1007. tyrosines 221 and 570 in JAK2 may serve as regulatory sites in JAK2, with phosphorylation of tyrosine 221 increasing kinase activity and phosphorylation of tyrosine 570 decreasing kinase activity
  Evidence (PMID 21841788; Homo sapiens): The jak2 jh2 domain functions as a negative regulator and is presumed to be a catalytically inactive pseudokinase, but the mechanism(s) for its inhibition of jak2 remains unknown. Here we show that jh2 is a dual-specificity protein kinase that phosphorylates two negative regulatory sites in jak2: ser523 and tyr570.
- JAK2 up-regulates the activity of STAT5A by phosphorylation.
  Evidence (PMID 9575217; Homo sapiens, macrophage): Jak2 kinase induces tyrosine phosphorylation, dimerization, nuclear translocation, and dna binding of a concomitantly expressed stat5 protein
- JAK2 acts, with unknown effect, on JAK2 by phosphorylation at Tyr1007 (VLPQDKEyYKVKEPG).
  Evidence (PMID 9111318; in vitro): Within the Jak2 kinase domain, there is a region that has considerable sequence homology to the regulatory region of the insulin receptor and contains two tyrosines, Y1007 and Y1008, that are potential regulatory sites. Y1007 and Y1008 are sites of trans- or autophosphorylation in vivo and in in vitro kinase reactions. Mutation of Y1007, or both Y1007 and Y1008, to phenylalanine essentially eliminated kinase activity, whereas mutation of Y1008 to phenylalanine had no detectable effect on kinase activity
- JAK2 down-regulates JAK2 by phosphorylation at Tyr317 (TEQDLQLyCDFPNII).
  Evidence (PMID 19364823; Homo sapiens, HEK-293 cell; 16705160:the phosphorylation of Jak2 on Ser523 inhibits Jak2 activity and represents a novel mechanism for the regulation of Jak2-dependent cytokine signaling.): Analysis of in vitro autophosphorylated jak2while cytokine receptor stimulation mediates the phosphorylation of both tyr317 and tyr637, these residues oppositely regulate jak2-dependent signaling: the mutation of tyr317 enhances jak2 function, suggesting a role for the phosphorylation of tyr317 in the inhibition of jak2. Conversely, mutation of tyr637 reduces jak2 signaling, suggesting a role for the phosphorylation of this residue in the activation of jak2.
- JAK2 up-regulates STAT5A by phosphorylation at Tyr694 (LAKAVDGyVKPQIKQ).
  Evidence (PMID 9575217; Saccharomyces cerevisiae): Our mutational analysis suggests that the Stat5 SH2 domain is essential for the interaction with Jak2 and that the kinase domain of Jak2 is sufficient for Jak2-Stat5 interaction. Therefore, the Jak kinase domain may be all that is needed to cause Stat phosphorylation in situations where receptor docking is dispensable. [...] Most obviously, mutation of Tyr694 (Stat5a) or Tyr699 (Stat5b) to phenylalanine abolishes phosphorylation
- JAK2 up-regulates the activity of STAT6 by phosphorylation.
  Evidence (PMID 9852261; Homo sapiens): Stat6 activation is mediated through jak1 and jak2 tyrosine kinases.
  Evidence (PMID 18852293; Homo sapiens, macrophage): Downstream intracellular signaling from the IL-4IL-4Rc complex involves activation of the Jak1 and Jak3 kinases, phosphorylation of the Stat6 transcription factor, and activation of the insulin receptor substrate (IRS)-2 and Dok2-signaling intermediates. IL-13 initially binds to IL-13R1 with intermediate affinity, and then heterodimerizes with IL-4R. The IL-13IL-13R1IL-4R complex activates the Tyk2, Jak2, and Jak1 kinases and Stat6.
- RPS6KA5 (Ribosomal protein S6 kinase alpha-5) up-regulates NfKb-p65/p50 (complex) by phosphorylation.
  Evidence (PMID 12628924; Homo sapiens): Transcriptional activation of the nf-kappab p65 subunit by mitogen- and stress-activated protein kinase-1 (msk1)mutational analysis of p65 revealed ser276 as a target for phosphorylation and transactivation in response to tnf. Moreover, we identified msk1 as a nuclear kinase for p65, since msk1 associates with p65 in a stimulus-dependent way and phosphorylates p65 at ser276.
- RPS6KA5 up-regulates STAT3 by phosphorylation at Ser727 (NTIDLPMsPRTLDSL).
  Evidence (PMID 12763138; Homo sapiens): The stat3-mediated transactivation was reduced by blocking the stat3 serine phosphorylation with the mek inhibitor u0126 or by expression of kinase-inactive msk1.
  Evidence (PMID 20626350; Homo sapiens): Msk (mitogen- and stress-activated kinase) 1 and 2 can directly phosphorylate and activate transcription factors such as creb, atf1, the nf- b isoform p65 and stat (signal transducer and activator of transcription) 1 and 3
- RPS6KA5 up-regulates the activity of RPS6KA5 by phosphorylation at Ser381 (GYSFVAPsILFKRNA), Ser212 (DETERAYsFCGTIEY), Ser376 (EKLFQGYsFVAPSIL).
  Evidence (PMID 15568999; Homo sapiens): Msk1 can autophosphorylate on at least six sites: ser-212, ser-376, ser-381, ser-750, ser-752 and ser-758. Of these sites, the n-terminal t-loop residue ser-212 and the 'hydrophobic motif' ser-376 are phosphorylated by the c-terminal kinase domain of msk1, and their phosphorylation is essential for the catalytic activity of the n-terminal kinase domain of msk1 and therefore for the phosphorylation of msk1 substrates in vitro.

Genes: ADAM17, AKT1, ATG16L1, BIRC3, CCL2, CHUK, CLIP1, EGFR, FOXP3, GATA3, IFNG, IKBKB, IKBKG, IL12A, IL1B, IL1R1, IL4, IL4R, IL6, IL6R, IRAK1, IRF3, IRF4, ITCH, JAK2, LRP6, MAP2K3, MAP2K4, MAP2K7, MAP3K7, MAPK14, MAPK8, MYD88, NFKB1, NFKBIA, NOD2, NOS2, NOTCH2, PELI3, PRKACA, PRKACB, PRKACG, PTGS2, RBCK1, RELA, RHOU, RIPK2, RNF31, RPS6KA5, SLC15A1, SLC15A4, SPRED1, STAT3, STAT5A, STAT6, TAB1, TAB2, TBK1, TGFBR2, TICAM1, TICAM2, TIRAP, TLR2, TLR4, TNF, TRAF6, TRIP6, VCAM1, XIAP, ZNRF4